deacetylase of acs and cheY, regulates chemotaxis (cobB, b1120, UniProt P75960)

Organism: Escherichia coli K-12 MG1655
EC: 2.3.1.286, 2.3.1.-

Reactions
NAD + an acetylprotein => Niacinamide + O-acetyl-ADP-ribose + a protein

Metabolites
Ammonia; Fructose 6-phosphate; Glucosamine 6-phosphate; NAD; Niacinamide; Water